MNXR197161: RXN-9103.c

Reaction: Lawsone = 1,4-dihydroxy-2-naphthoate
Not balanced or not checked.

The same reaction in each source database:
- ModelSEED rxn25374 (RXN-9103.c): 1-4-Dihydroxy-2-naphthoate = Lawsone
